Curated lipid reactions of one Mus musculus enzyme (SwissLipids):

- 1 Ceramide (d18:0) + 2 H+ + 1 O2 + 2 [ferrocytochrome b5] => 2 [ferricytochrome b5] + 1 H2O + 1 Ceramide (t18:0) [RHEA:46365]
- 1 Ceramide (d18:0) + 2 [ferrocytochrome b5] + 2 H+ + 1 O2 => 2 [ferricytochrome b5] + 2 H2O + 1 Ceramide (d18:1(4E)) [RHEA:46545]

Name of this entry: Degs2 (Sphingolipid delta(4)-desaturase/C4-monooxygenase DES2, Q8R2F2), Mus musculus.